Deleted entry
EC 3.4.17.5
Class: Hydrolases > Acting on peptide bonds (peptidases) > Metallocarboxypeptidases

Comment:
Deleted entry: aspartate carboxypeptidase

History:
EC 3.4.17.5 created 1972 as EC 3.4.12.9, transferred 1978 to EC 3.4.17.5, deleted 1992
